brpf1 (ZFIN:ZDB-GENE-040426-731)
Organism: Danio rerio
Type: Gene Ontology causal activity model

Annotated activities:
- brpf1 has histone binding [mutant phenotype: PMID 18469222]
- brpf1 acts causally upstream of or within anterior/posterior pattern specification [genetic interaction: PMID 18469222]
Other statements:
- brpf1 (located in chromatin) [direct assay: PMID 18469222]